EC 3.1.26.11: ribonuclease Z

Other names: 3 tRNase; RNase Z; tRNA 3 endonuclease; tRNase Z
Class: Hydrolases (EC 3.-.-.-) > Acting on ester bonds (EC 3.1.-.-) > Endoribonucleases producing 5'-phosphomonoesters (EC 3.1.26.-)
Reaction catalysed:
- Endonucleolytic cleavage of RNA, removing extra 3' nucleotides from tRNA precursor, generating 3' termini of tRNAs. A 3'-hydroxy group is left at the tRNA terminus and a 5'-phosphoryl group is left at the trailer molecule
Comments:
- No cofactor requirements.
Cofactors recorded on its proteins: Zn(2+) (293), Ca(2+) (4), Mn(2+) (4), Mg(2+) (4)

Swiss-Prot proteins (293 in 287 organisms):
- Acaryochloris marina (strain MBIC 11017): rnz (B0CE23)
- Aeropyrum pernix (strain ATCC 700893 / DSM 11879 / JCM 9820 / NBRC 100138 / K1): rnz (Q9YAV8)
- Agathobacter rectalis (strain ATCC 33656 / DSM 3377 / JCM 17463 / KCTC 5835 / VPI 0990) (Eubacterium rectale): rnz (C4ZFN9)
- Alkaliphilus oremlandii (strain OhILAs) (Clostridium oremlandii (strain OhILAs)): rnz (A8MGK0)
- Anoxybacillus flavithermus (strain DSM 21510 / WK1): rnz (B7GHJ4)
- Arabidopsis thaliana (Mouse-ear cress): TRZ1 (Q8LGU7), TRZ2 (Q8L633), TRZ3 (Q8VYS2), TRZ4 (F4J1H7)
- Archaeoglobus fulgidus (strain ATCC 49558 / DSM 4304 / JCM 9628 / NBRC 100126 / VC-16): rnz (O29323)
- Azobacteroides pseudotrichonymphae genomovar. CFP2: rnz (B6YQ90)
- Bacillus anthracis: rnz (Q81M88)
- Bacillus anthracis (strain A0248): rnz (C3P7S4)
- Bacillus anthracis (strain CDC 684 / NRRL 3495): rnz (C3LJR8)
- Bacillus cereus (strain 03BB102): rnz (C1ER14)
- Bacillus cereus (strain AH187): rnz (B7HNQ7)
- Bacillus cereus (strain AH820): rnz (B7JLZ5)
- Bacillus cereus (strain ATCC 10987 / NRS 248): rnz (Q731F6)
- Bacillus cereus (strain ATCC 14579 / DSM 31 / CCUG 7414 / JCM 2152 / NBRC 15305 / NCIMB 9373 / NCTC 2599 / NRRL B-3711): rnz (Q818V3)
- Bacillus cereus (strain B4264): rnz (B7HB12)
- Bacillus cereus (strain G9842): rnz (B7IWQ5)
- Bacillus cereus (strain Q1): rnz (B9IXD7)
- Bacillus cereus (strain ZK / E33L): rnz (Q635E2)
- Bacillus cytotoxicus (strain DSM 22905 / CIP 110041 / 391-98 / NVH 391-98): rnz (A7GSG2)
- Bacillus licheniformis (strain ATCC 14580 / DSM 13 / JCM 2505 / CCUG 7422 / NBRC 12200 / NCIMB 9375 / NCTC 10341 / NRRL NRS-1264 / Gibson 46): rnz (Q65HN6)
- Bacillus mycoides (strain KBAB4) (Bacillus weihenstephanensis): rnz (A9VG79)
- Bacillus subtilis (strain 168): rnz (P54548)
- Bacillus thuringiensis (strain Al Hakam): rnz (A0RID9)
- Bacillus thuringiensis subsp. konkukian (strain 97-27): rnz (Q6HE20)
- Bacillus velezensis (strain DSM 23117 / BGSC 10A6 / LMG 26770 / FZB42) (Bacillus amyloliquefaciens subsp. plantarum): rnz (A7Z6F0)
- Bacteroides fragilis (strain ATCC 25285 / DSM 2151 / CCUG 4856 / JCM 11019 / LMG 10263 / NCTC 9343 / Onslow / VPI 2553 / EN-2): rnz (Q5LGN7)
- Bacteroides fragilis (strain YCH46): rnz (Q64XI2)
- Bacteroides thetaiotaomicron (strain ATCC 29148 / DSM 2079 / JCM 5827 / CCUG 10774 / NCTC 10582 / VPI-5482 / E50): rnz (Q89ZN1)
- Borrelia duttonii (strain Ly): rnz (B5RMU7)
- Borrelia garinii subsp. bavariensis (strain ATCC BAA-2496 / DSM 23469 / PBi) (Borreliella bavariensis): rnz (Q660C0)
- Borrelia hermsii (strain HS1 / DAH): rnz (B2S197)
- Borrelia recurrentis (strain A1): rnz (B5RQ92)
- Borrelia turicatae (strain 91E135): rnz (A1R0H8)
- Borreliella afzelii (strain PKo) (Borrelia afzelii): rnz (Q0SMA2)
- Borreliella burgdorferi (strain ATCC 35210 / DSM 4680 / CIP 102532 / B31) (Borrelia burgdorferi): rnz (O51696)
- Borreliella burgdorferi (strain ZS7) (Borrelia burgdorferi): rnz (B7J0K1)
- Bos taurus (Bovine): ELAC1 (Q29RY4)
- Bradyrhizobium diazoefficiens (strain JCM 10833 / BCRC 13528 / IAM 13628 / NBRC 14792 / USDA 110): rnz (Q89NF8)
- Bradyrhizobium sp. (strain ORS 278): rnz (A4YN80)
- Brevibacillus brevis (strain 47 / JCM 6285 / NBRC 100599): rnz (C0ZBP8)
- Caenorhabditis elegans: elac-2 (O44476)
- Cenarchaeum symbiosum (strain A): rnz (A0RYQ9)
- Chlamydia abortus (strain DSM 27085 / S26/3) (Chlamydophila abortus): rnz (Q5L6G2)
- Chlamydia caviae (strain ATCC VR-813 / DSM 19441 / 03DC25 / GPIC) (Chlamydophila caviae): rnz (Q823T8)
- Chlamydia felis (strain Fe/C-56) (Chlamydophila felis): rnz (Q253T0)
- Chlamydia muridarum (strain MoPn / Nigg): rnz (Q9PK48)
- Chlamydia pneumoniae (Chlamydophila pneumoniae): rnz (Q9Z9F6)
- Chlamydia trachomatis serovar A (strain ATCC VR-571B / DSM 19440 / HAR-13): rnz (Q3KM12)
- Chlamydia trachomatis serovar D (strain ATCC VR-885 / DSM 19411 / UW-3/Cx): rnz (O84350)
- Chlamydia trachomatis serovar L2 (strain ATCC VR-902B / DSM 19102 / 434/Bu): rnz (B0B7R5)
- Chlamydia trachomatis serovar L2b (strain UCH-1/proctitis): rnz (B0BBY0)
- Clostridioides difficile (strain 630) (Peptoclostridium difficile): rnz (Q182M7)
- Clostridium acetobutylicum (strain ATCC 824 / DSM 792 / JCM 1419 / IAM 19013 / LMG 5710 / NBRC 13948 / NRRL B-527 / VKM B-1787 / 2291 / W): rnz (Q97IQ6)
- Clostridium beijerinckii (strain ATCC 51743 / NCIMB 8052) (Clostridium acetobutylicum): rnz (A6LU82)
- Clostridium botulinum (strain Alaska E43 / Type E3): rnz (B2V377)
- Clostridium botulinum (strain Eklund 17B / Type B): rnz (B2TN28)
- Clostridium kluyveri (strain ATCC 8527 / DSM 555 / NBRC 12016 / NCIMB 10680 / K1): rnz (A5MZX7)
- Clostridium kluyveri (strain NBRC 12016): rnz (B9E3V3)
- Clostridium novyi (strain NT): rnz (A0Q1D1)
- Clostridium perfringens (strain 13 / Type A): rnz (Q8XKN1)
- Clostridium perfringens (strain ATCC 13124 / DSM 756 / JCM 1290 / NCIMB 6125 / NCTC 8237 / Type A): rnz (Q0TQN4)
- Clostridium perfringens (strain SM101 / Type A): rnz (Q0ST77)
- Clostridium tetani (strain Massachusetts / E88): rnz (Q892B5)
- Crocosphaera subtropica (strain ATCC 51142 / BH68) (Cyanothece sp. (strain ATCC 51142)): rnz (B1WQW1)
- Cyanothece sp. (strain PCC 7425 / ATCC 29141): rnz (B8HP81)
- Cytophaga hutchinsonii (strain ATCC 33406 / DSM 1761 / CIP 103989 / NBRC 15051 / NCIMB 9469 / D465): rnz (Q11TT4)
- Deinococcus radiodurans (strain ATCC 13939 / DSM 20539 / JCM 16871 / CCUG 27074 / LMG 4051 / NBRC 15346 / NCIMB 9279 / VKM B-1422 / R1): rnz (Q9RXP0)
- Drosophila melanogaster (Fruit fly): RNaseZ (Q8MKW7)
- Enterococcus faecalis (strain ATCC 700802 / V583): rnz (Q834G2)
- Exiguobacterium artemiae (strain DSM 17290 / CCUG 55495 / CIP 109462 / JCM 13490 / 255-15) (Exiguobacterium sibiricum): rnz (B1YLU8)
- Exiguobacterium sp. (strain ATCC BAA-1283 / AT1b): rnz (C4L3C2)
- Gemmatimonas aurantiaca (strain DSM 14586 / JCM 11422 / NBRC 100505 / T-27): rnz (C1AAD9)
- Geobacillus kaustophilus (strain HTA426): rnz (Q5KXG8)
- Geobacillus sp. (strain WCH70): rnz (C5D428)
- Gloeobacter violaceus (strain ATCC 29082 / PCC 7421): rnz (Q7NDW3)
- Gloeothece citriformis (strain PCC 7424) (Cyanothece sp. (strain PCC 7424)): rnz (B7K762)
- Gorilla gorilla gorilla (Western lowland gorilla): ELAC2 (Q9GL73)
- Halalkalibacterium halodurans (strain ATCC BAA-125 / DSM 18197 / FERM 7344 / JCM 9153 / C-125) (Bacillus halodurans): rnz (Q9KC61)
- Haloarcula marismortui (strain ATCC 43049 / DSM 3752 / JCM 8966 / VKM B-1809) (Halobacterium marismortui): rnz (Q5UZJ9)
- Halobacterium salinarum (strain ATCC 29341 / DSM 671 / R1): rnz (B0R7E2)
- Halobacterium salinarum (strain ATCC 700922 / JCM 11081 / NRC-1) (Halobacterium halobium): rnz (Q9HN60)
- Haloferax volcanii (strain ATCC 29605 / DSM 3757 / JCM 8879 / NBRC 14742 / NCIMB 2012 / VKM B-1768 / DS2) (Halobacterium volcanii): rnz (D4GZ88)
- Halorubrum lacusprofundi (strain ATCC 49239 / DSM 5036 / JCM 8891 / ACAM 34): rnz (B9LQT0)
- Homo sapiens (Human): ELAC1 (Q9H777), ELAC2 (Q9BQ52)
- Ignicoccus hospitalis (strain KIN4/I / DSM 18386 / JCM 14125): rnz (A8ABB4)
- Kineococcus radiotolerans (strain ATCC BAA-149 / DSM 14245 / SRS30216): rnz (A6WFU4)
- Lachnoclostridium phytofermentans (strain ATCC 700394 / DSM 18823 / ISDg) (Clostridium phytofermentans): rnz (A9KSU3)
- Lachnospira eligens (strain ATCC 27750 / DSM 3376 / VPI C15-48 / C15-B4) (Eubacterium eligens): rnz (C4Z309)
- Lacticaseibacillus casei (strain BL23) (Lactobacillus casei): rnz (B3WE54)
- Lacticaseibacillus paracasei (strain ATCC 334 / BCRC 17002 / CCUG 31169 / CIP 107868 / KCTC 3260 / NRRL B-441) (Lactobacillus paracasei): rnz (Q039J0)
- Lactiplantibacillus plantarum (strain ATCC BAA-793 / NCIMB 8826 / WCFS1) (Lactobacillus plantarum): rnz (Q88VG6)
- Lactobacillus acidophilus (strain ATCC 700396 / NCK56 / N2 / NCFM): rnz (Q5FKH3)
- Lactobacillus delbrueckii subsp. bulgaricus (strain ATCC 11842 / DSM 20081 / BCRC 10696 / JCM 1002 / NBRC 13953 / NCIMB 11778 / NCTC 12712 / WDCM 00102 / Lb 14): rnz (Q1GAM2)
- Lactobacillus delbrueckii subsp. bulgaricus (strain ATCC BAA-365 / Lb-18): rnz (Q04B09)
- Lactobacillus gasseri (strain ATCC 33323 / DSM 20243 / BCRC 14619 / CIP 102991 / JCM 1131 / KCTC 3163 / NCIMB 11718 / NCTC 13722 / AM63): rnz (Q043V9)
- Lactobacillus helveticus (strain DPC 4571): rnz (A8YV16)
- Lactobacillus johnsonii (strain CNCM I-12250 / La1 / NCC 533): rnz (Q74JN5)
- Lactococcus lactis subsp. cremoris (strain MG1363): rnz (A2RIV7)
- Lactococcus lactis subsp. cremoris (strain SK11): rnz (Q031A3)
- Lactococcus lactis subsp. lactis (strain IL1403) (Streptococcus lactis): rnz (Q9CHT8)
- Latilactobacillus sakei subsp. sakei (strain 23K) (Lactobacillus sakei subsp. sakei): rnz (Q38WT6)
- Leuconostoc citreum (strain KM20): rnz (B1MZQ4)
- Leuconostoc mesenteroides subsp. mesenteroides (strain ATCC 8293 / DSM 20343 / BCRC 11652 / CCM 1803 / JCM 6124 / NCDO 523 / NBRC 100496 / NCIMB 8023 / NCTC 12954 / NRRL B-1118 / 37Y): rnz (Q03W55)
- Levilactobacillus brevis (strain ATCC 367 / BCRC 12310 / CIP 105137 / JCM 1170 / LMG 11437 / NCIMB 947 / NCTC 947) (Lactobacillus brevis): rnz (Q03QP5)
- Ligilactobacillus salivarius (strain UCC118) (Lactobacillus salivarius): rnz (Q1WT50)
- Limosilactobacillus fermentum (strain NBRC 3956 / LMG 18251) (Lactobacillus fermentum): rnz (B2GBD1)
- Limosilactobacillus reuteri (strain DSM 20016) (Lactobacillus reuteri): rnz (A5VJA0)
- Limosilactobacillus reuteri subsp. reuteri (strain JCM 1112) (Lactobacillus reuteri): rnz (B2G6S0)
- Listeria innocua serovar 6a (strain ATCC BAA-680 / CLIP 11262): rnz (Q92A38)
- Listeria monocytogenes serotype 4a (strain HCC23): rnz (B8DBV5)
- Listeria monocytogenes serotype 4b (strain CLIP80459): rnz (C1KWS1)
- Listeria monocytogenes serotype 4b (strain F2365): rnz (Q71Y44)
- Listeria monocytogenes serovar 1/2a (strain ATCC BAA-679 / EGD-e): rnz (Q8Y5S8)
- Listeria welshimeri serovar 6b (strain ATCC 35897 / DSM 20650 / CCUG 15529 / CIP 8149 / NCTC 11857 / SLCC 5334 / V8): rnz (A0AK82)
- Macaca fascicularis (Crab-eating macaque) (Cynomolgus monkey): ELAC2 (Q8HY87)
- Macrococcoides caseolyticum (strain JCSC5402) (Macrococcus caseolyticus): rnz (B9E6P2)
- Marinobacter nauticus (strain ATCC 700491 / DSM 11845 / VT8) (Marinobacter aquaeolei): rnz (A1U2M9)
- Metallosphaera sedula (strain ATCC 51363 / DSM 5348 / JCM 9185 / NBRC 15509 / TH2): rnz (A4YHP1)
- Methanocaldococcus jannaschii (strain ATCC 43067 / DSM 2661 / JAL-1 / JCM 10045 / NBRC 100440) (Methanococcus jannaschii): rnz (Q58897)
- Methanococcus aeolicus (strain ATCC BAA-1280 / DSM 17508 / OCM 812 / Nankai-3): rnz (A6UUY8)
- Methanococcus maripaludis (strain C5 / ATCC BAA-1333): rnz (A4FXT9)
- Methanococcus maripaludis (strain C6 / ATCC BAA-1332): rnz (A9AB37)
- Methanococcus maripaludis (strain C7 / ATCC BAA-1331): rnz (A6VFJ7)
- Methanococcus maripaludis (strain DSM 14266 / JCM 13030 / NBRC 101832 / S2 / LL): rnz (Q6LYT2)
- Methanococcus vannielii (strain ATCC 35089 / DSM 1224 / JCM 13029 / OCM 148 / SB): rnz (A6UN58)
- Methanopyrus kandleri (strain AV19 / DSM 6324 / JCM 9639 / NBRC 100938): rnz (Q8TWK0)
- Methanosarcina acetivorans (strain ATCC 35395 / DSM 2834 / JCM 12185 / C2A): rnz (Q8TLK5)
- Methanosarcina mazei (strain ATCC BAA-159 / DSM 3647 / Goe1 / Go1 / JCM 11833 / OCM 88) (Methanosarcina frisia): rnz (Q8Q032)
- Methanothermobacter thermautotrophicus (strain ATCC 29096 / DSM 1053 / JCM 10044 / NBRC 100330 / Delta H) (Methanobacterium thermoautotrophicum): rnz (O27859)
- Microcystis aeruginosa (strain NIES-843 / IAM M-2473): rnz (B0JGG3)
- Mus musculus (Mouse): Elac1 (Q8VEB6), Elac2 (Q80Y81)
- Mycobacterium avium (strain 104): rnz (A0QDL1)
- Mycobacterium bovis (strain ATCC BAA-935 / AF2122/97): rnz (Q7TYN1)
- Mycobacterium bovis (strain BCG / Pasteur 1173P2): rnz (A1KL99)
- Mycobacterium bovis (strain BCG / Tokyo 172 / ATCC 35737 / TMC 1019): rnz (C1AQX2)
- Mycobacterium leprae (strain TN): rnz (Q49744)
- Mycobacterium marinum (strain ATCC BAA-535 / M): rnz (B2HMC3)
- Mycobacterium sp. (strain JLS): rnz (A3Q2B8)
- Mycobacterium sp. (strain KMS): rnz (A1UIW4)
- Mycobacterium sp. (strain MCS): rnz (Q1B671)
- Mycobacterium tuberculosis (strain ATCC 25177 / H37Ra): rnz (A5U5A1)
- Mycobacterium tuberculosis (strain ATCC 25618 / H37Rv): rnz (P9WGZ5)
- Mycobacterium tuberculosis (strain CDC 1551 / Oshkosh): rnz (P9WGZ4)
- Mycobacterium ulcerans (strain Agy99): rnz (A0PTY0)
- Mycolicibacterium gilvum (strain PYR-GCK) (Mycobacterium gilvum (strain PYR-GCK)): rnz (A4T2G4)
- Mycolicibacterium paratuberculosis (strain ATCC BAA-968 / K-10) (Mycobacterium paratuberculosis): rnz (Q73XT9)
- Myxococcus xanthus (strain DK1622): rnz (Q1DEJ2)
- Nanoarchaeum equitans (strain Kin4-M): rnz (Q74MH2)
- Natronomonas pharaonis (strain ATCC 35678 / DSM 2160 / CIP 103997 / JCM 8858 / NBRC 14720 / NCIMB 2260 / Gabara) (Halobacterium pharaonis): rnz (Q3IRM5)
- Nitrosopumilus maritimus (strain SCM1): rnz (A9A3X2)
- Nocardia farcinica (strain IFM 10152): rnz (Q5YQ00)
- Nostoc punctiforme (strain ATCC 29133 / PCC 73102): rnz (B2J3C7)
- Nostoc sp. (strain PCC 7120 / SAG 25.82 / UTEX 2576): rnz (Q8YLZ0)
- Oceanobacillus iheyensis (strain DSM 14371 / CIP 107618 / JCM 11309 / KCTC 3954 / HTE831): rnz (Q8EQ58)
- Oenococcus oeni (strain ATCC BAA-331 / PSU-1): rnz (Q04EZ9)
- Pan troglodytes (Chimpanzee): ELAC2 (Q9GL72)
- Parabacteroides distasonis (strain ATCC 8503 / DSM 20701 / CIP 104284 / JCM 5825 / NCTC 11152): rnz (A6LFA6)
- Parasynechococcus marenigrum (strain WH8102): rnz (Q7U8S4)
- Pediococcus pentosaceus (strain ATCC 25745 / CCUG 21536 / LMG 10740 / 183-1w): rnz (Q03F36)
- Phocaeicola vulgatus (strain ATCC 8482 / DSM 1447 / JCM 5826 / CCUG 4940 / NBRC 14291 / NCTC 11154) (Bacteroides vulgatus): rnz (A6L3H3)
- Picosynechococcus sp. (strain ATCC 27264 / PCC 7002 / PR-6) (Agmenellum quadruplicatum): rnz (B1XN66)
- Picrophilus torridus (strain ATCC 700027 / DSM 9790 / JCM 10055 / NBRC 100828 / KAW 2/3): rnz (Q6KZJ4)
- Porphyromonas gingivalis (strain ATCC 33277 / DSM 20709 / CIP 103683 / JCM 12257 / NCTC 11834 / 2561): rnz (B2RIU4)
- Porphyromonas gingivalis (strain ATCC BAA-308 / W83): rnz (Q51834)
- Prochlorococcus marinus (strain AS9601): rnz (A2BSS2)
- Prochlorococcus marinus (strain MIT 9215): rnz (A8G6G0)
- Prochlorococcus marinus (strain MIT 9301): rnz (A3PEI3)
- Prochlorococcus marinus (strain MIT 9303): rnz (A2C725)
- Prochlorococcus marinus (strain MIT 9312): rnz (Q319D8)
- Prochlorococcus marinus (strain MIT 9313): rnz (Q7V5W1)
- Prochlorococcus marinus (strain MIT 9515): rnz (A2BY56)
- Prochlorococcus marinus (strain NATL1A): rnz (A2C4C2)
- Prochlorococcus marinus (strain NATL2A): rnz (Q46JB7)
- Prochlorococcus marinus (strain SARG / CCMP1375 / SS120): rnz (Q7VAN0)
- Prochlorococcus marinus subsp. pastoris (strain CCMP1986 / NIES-2087 / MED4): rnz (Q7V0B9)
- Protochlamydia amoebophila (strain UWE25): rnz (Q6ME16)
- Pseudomonas entomophila (strain DSM 28517 / CCUG 61470 / CECT 7985 / L48): rnz (Q1IA50)
- Pseudomonas putida (strain ATCC 47054 / DSM 6125 / CFBP 8728 / NCIMB 11950 / KT2440): rnz (Q88FQ4)
- Pseudomonas putida (strain ATCC 700007 / DSM 6899 / JCM 31910 / BCRC 17059 / LMG 24140 / F1): rnz (A5W1E8)
- Pseudomonas putida (strain GB-1): rnz (B0KMS1)
- Pseudomonas putida (strain W619): rnz (B1J6H3)
- Pyrobaculum aerophilum (strain ATCC 51768 / DSM 7523 / JCM 9630 / CIP 104966 / NBRC 100827 / IM2): rnz (Q8ZTJ7)
- Pyrobaculum arsenaticum (strain DSM 13514 / JCM 11321 / PZ6): rnz (A4WKM8)
- Pyrobaculum calidifontis (strain DSM 21063 / JCM 11548 / VA1): rnz (A3MV61)
- Pyrobaculum islandicum (strain DSM 4184 / JCM 9189 / GEO3): rnz (A1RRK1)
- Pyrobaculum neutrophilum (strain DSM 2338 / JCM 9278 / NBRC 100436 / V24Sta) (Thermoproteus neutrophilus): rnz (B1YAJ2)
- Pyrococcus abyssi (strain GE5 / Orsay): rnz (Q9UZP4)
- Pyrococcus furiosus (strain ATCC 43587 / DSM 3638 / JCM 8422 / Vc1): rnz (Q8U182)
- Pyrococcus horikoshii (strain ATCC 700860 / DSM 12428 / JCM 9974 / NBRC 100139 / OT-3): rnz (O58883)
- Rattus norvegicus (Rat): Elac2 (Q8CGS5)
- Rhodospirillum centenum (strain ATCC 51521 / SW): rnz (B6IRV8)
- Rippkaea orientalis (strain PCC 8801 / RF-1) (Cyanothece sp. (strain PCC 8801)): rnz (B7K1N1)
- Saccharolobus islandicus (strain L.S.2.15 / Lassen #1) (Sulfolobus islandicus): rnz (C3MPH2)
- Saccharolobus islandicus (strain M.14.25 / Kamchatka #1) (Sulfolobus islandicus): rnz (C3MYG0)
- Saccharolobus islandicus (strain M.16.27) (Sulfolobus islandicus): rnz (C3N554)
- Saccharolobus islandicus (strain M.16.4 / Kamchatka #3) (Sulfolobus islandicus): rnz (C4KGQ7)
- Saccharolobus islandicus (strain Y.G.57.14 / Yellowstone #1) (Sulfolobus islandicus): rnz (C3NDQ2)
- Saccharolobus islandicus (strain Y.N.15.51 / Yellowstone #2) (Sulfolobus islandicus): rnz (C3NHZ9)
- Saccharolobus solfataricus (strain ATCC 35092 / DSM 1617 / JCM 11322 / P2) (Sulfolobus solfataricus): rnz (Q97Z88)
- Saccharomyces cerevisiae (strain ATCC 204508 / S288c) (Baker's yeast): TRZ1 (P36159)
- Salinibacter ruber (strain DSM 13855 / M31): rnz (Q2S0L2)
- Salinispora arenicola (strain CNS-205): rnz (A8M3K2)
- Schizosaccharomyces pombe (strain 972 / ATCC 24843) (Fission yeast): trz1 (Q10155), trz2 (P87168)
- Shouchella clausii (strain KSM-K16) (Alkalihalobacillus clausii): rnz (Q5WGC3)
- Staphylococcus aureus (strain COL): rnz (Q5HFR8)
- Staphylococcus aureus (strain JH1): rnz (A6U1X3)
- Staphylococcus aureus (strain JH9): rnz (A5IT32)
- Staphylococcus aureus (strain MRSA252): rnz (Q6GGJ4)
- Staphylococcus aureus (strain MSSA476): rnz (Q6G960)
- Staphylococcus aureus (strain MW2): rnz (Q8NWE6)
- Staphylococcus aureus (strain Mu3 / ATCC 700698): rnz (A7X2M2)
- Staphylococcus aureus (strain Mu50 / ATCC 700699): rnz (P60196)
- Staphylococcus aureus (strain N315): rnz (P60197)
- Staphylococcus aureus (strain NCTC 8325 / PS 47): rnz (Q2FY67)
- Staphylococcus aureus (strain Newman): rnz (A6QH51)
- Staphylococcus aureus (strain USA300 / TCH1516): rnz (A8Z2D7)
- Staphylococcus aureus (strain USA300): rnz (Q2FGM9)
- Staphylococcus aureus (strain bovine RF122 / ET3-1): rnz (Q2YYA2)
- Staphylococcus carnosus (strain TM300): rnz (B9DNT1)
- Staphylococcus epidermidis (strain ATCC 12228 / FDA PCI 1200): rnz (Q8CSG7)
- Staphylococcus epidermidis (strain ATCC 35984 / DSM 28319 / BCRC 17069 / CCUG 31568 / BM 3577 / RP62A): rnz (Q5HP47)
- Staphylococcus haemolyticus (strain JCSC1435): rnz (Q4L6K4)
- Staphylococcus saprophyticus subsp. saprophyticus (strain ATCC 15305 / DSM 20229 / NCIMB 8711 / NCTC 7292 / S-41): rnz (Q49XV1)
- Streptococcus agalactiae serotype III (strain NEM316): rnz (Q8E4W1)
- Streptococcus agalactiae serotype Ia (strain ATCC 27591 / A909 / CDC SS700): rnz (Q3K0P4)
- Streptococcus agalactiae serotype V (strain ATCC BAA-611 / 2603 V/R): rnz (Q8DZ99)
- Streptococcus equi subsp. equi (strain 4047): rnz (C0MAM9)
- Streptococcus equi subsp. zooepidemicus (strain H70): rnz (C0MDJ9)
- Streptococcus equi subsp. zooepidemicus (strain MGCS10565): rnz (B4U3M1)
- Streptococcus gordonii (strain Challis / ATCC 35105 / BCRC 15272 / CH1 / DL1 / V288): rnz (A8AWX4)
- Streptococcus mutans serotype c (strain ATCC 700610 / UA159): rnz (Q8DT90)
- Streptococcus pneumoniae (strain 70585): rnz (C1C636)
- Streptococcus pneumoniae (strain ATCC 700669 / Spain 23F-1): rnz (B8ZMQ6)
- Streptococcus pneumoniae (strain ATCC BAA-255 / R6): rnz (Q8DQN1)
- Streptococcus pneumoniae (strain CGSP14): rnz (B2IMY3)
- Streptococcus pneumoniae (strain Hungary19A-6): rnz (B1IAL2)
- Streptococcus pneumoniae (strain JJA): rnz (C1CD41)
- Streptococcus pneumoniae (strain P1031): rnz (C1CJE0)
- Streptococcus pneumoniae (strain Taiwan19F-14): rnz (C1CQF2)
- Streptococcus pneumoniae serotype 19F (strain G54): rnz (B5E2R6)
- Streptococcus pneumoniae serotype 2 (strain D39 / NCTC 7466): rnz (Q04LL3)
- Streptococcus pneumoniae serotype 4 (strain ATCC BAA-334 / TIGR4): rnz (Q97RW2)
- Streptococcus pyogenes serotype M1: rnz (P60199)
- Streptococcus pyogenes serotype M12 (strain MGAS2096): rnz (Q1JC59)
- Streptococcus pyogenes serotype M12 (strain MGAS9429): rnz (Q1JM42)
- Streptococcus pyogenes serotype M18 (strain MGAS8232): rnz (Q8P1A6)
- Streptococcus pyogenes serotype M2 (strain MGAS10270): rnz (Q1JH87)
- Streptococcus pyogenes serotype M28 (strain MGAS6180): rnz (Q48TY8)
- Streptococcus pyogenes serotype M3 (strain ATCC BAA-595 / MGAS315): rnz (P0DF22)
- Streptococcus pyogenes serotype M3 (strain SSI-1): rnz (P0DF23)
- Streptococcus pyogenes serotype M4 (strain MGAS10750): rnz (Q1J705)
- Streptococcus pyogenes serotype M49 (strain NZ131): rnz (B5XL36)
- Streptococcus pyogenes serotype M5 (strain Manfredo): rnz (A2REY2)
- Streptococcus pyogenes serotype M6 (strain ATCC BAA-946 / MGAS10394): rnz (Q5XCH7)
- Streptococcus sanguinis (strain SK36): rnz (A3CNR9)
- Streptococcus suis (strain 05ZYH33): rnz (A4VVZ0)
- Streptococcus suis (strain 98HAH33): rnz (A4W299)
- Streptococcus thermophilus (strain ATCC BAA-250 / LMG 18311): rnz (Q5M3Y3)
- Streptococcus thermophilus (strain ATCC BAA-491 / LMD-9): rnz (Q03K89)
- Streptococcus thermophilus (strain CNRZ 1066): rnz (Q5LZD1)
- Streptococcus uberis (strain ATCC BAA-854 / 0140J): rnz (B9DUP5)
- Streptomyces avermitilis (strain ATCC 31267 / DSM 46492 / JCM 5070 / NBRC 14893 / NCIMB 12804 / NRRL 8165 / MA-4680): rnz (Q82BX8)
- Streptomyces coelicolor (strain ATCC BAA-471 / A3(2) / M145): rnz (Q9RDE4)
- Streptomyces griseus subsp. griseus (strain JCM 4626 / CBS 651.72 / NBRC 13350 / KCC S-0626 / ISP 5235): rnz (B1VY42)
- Sulfolobus acidocaldarius (strain ATCC 33909 / DSM 639 / JCM 8929 / NBRC 15157 / NCIMB 11770): rnz (Q4J9A4)
- Sulfurisphaera tokodaii (strain DSM 16993 / JCM 10545 / NBRC 100140 / 7) (Sulfolobus tokodaii): rnz (Q973F1)
- Synechococcus sp. (strain CC9311): rnz (Q0I7X5)
- Synechococcus sp. (strain CC9605): rnz (Q3AHP8)
- Synechococcus sp. (strain CC9902): rnz (Q3AZH7)
- Synechococcus sp. (strain WH7803): rnz (A5GN87)
- Synechocystis sp. (strain ATCC 27184 / PCC 6803 / Kazusa): rnz (Q55132)
- Thermobifida fusca (strain YX): rnz (Q47PQ7)
- Thermococcus gammatolerans (strain DSM 15229 / JCM 11827 / EJ3): rnz (C5A5S2)
- Thermococcus kodakarensis (strain ATCC BAA-918 / JCM 12380 / KOD1) (Pyrococcus kodakaraensis (strain KOD1)): rnz (Q5JE70)
- Thermococcus onnurineus (strain NA1): rnz (B6YT50)
- Thermococcus sibiricus (strain DSM 12597 / MM 739): rnz (C6A2P3)
- Thermomicrobium roseum (strain ATCC 27502 / DSM 5159 / P-2): rnz (B9KYQ3)
- Thermoplasma acidophilum (strain ATCC 25905 / DSM 1728 / JCM 9062 / NBRC 15155 / AMRC-C165): rnz (Q9HJ19)
- Thermoplasma volcanium (strain ATCC 51530 / DSM 4299 / JCM 9571 / NBRC 15438 / GSS1): rnz (Q979A8)
- Thermosynechococcus vestitus (strain NIES-2133 / IAM M-273 / BP-1): rnz (Q8DKE4)
- Treponema denticola (strain ATCC 35405 / DSM 14222 / CIP 103919 / JCM 8153 / KCTC 15104): rnz (Q73LB4)
- Treponema pallidum (strain DSM 117211 / Nichols): rnz (O07896)
- Treponema pallidum subsp. pallidum (strain SS14): rnz (B2S457)
- Trichodesmium erythraeum (strain IMS101): rnz (Q118J2)
- Triticum aestivum (Wheat): ELAC (P60193)
